Arr3 (MGI:MGI:2159617)
Organism: Mus musculus
Type: Gene Ontology causal activity model

Annotated activities:
- Arr3 acts causally upstream of or within endocytosis [PMID 15218143]
- Arr3 acts causally upstream of or within regulation of protein phosphorylation [PMID 15218143]
- Arr3 has opsin binding [PMID 12486395]
- Arr3 has phosphoprotein binding [PMID 12486395]
- Arr3 has protein binding; input Tmem237 [PMID 20375344]
Other statements:
- Arr3 (located in photoreceptor inner segment) [PMID 23704327]
- Arr3 (located in photoreceptor outer segment) [PMID 10725384]
- Arr3 (located in synapse (part of retina; part of retinal cone cell)) [PMID 12486395]